Signaling by WNT

Organism: Homo sapiens
Source: Reactome R-HSA-195721; GO: Wnt signaling pathway (GO:0016055)

WNT signaling pathways control a wide range of developmental and adult process in metozoans including cell proliferation, cell fate decisions, cell polarity and stem cell maintenance (reviewed in Saito-Diaz et al, 2013; MacDonald et al, 2009). The pathway is named for the WNT ligands, a large family of secreted cysteine-rich glycoproteins. At least 19 WNT members have been identified in humans and mice with distinct expression patterns during development (reviewed in Willert and Nusse, 2012). These ligands can activate at least three different downstream signaling cascades depending on which receptors they engage.
In the so-called 'canonical' WNT signaling pathway, WNT ligands bind one of the 10 human Frizzled (FZD) receptors in conjunction with the LRP5/6 co-receptors to activate a transcriptional cascade that controls processes such as cell fate, proliferation and self-renenwal of stem cells. Engagement of the FZD-LRP receptor by WNT ligand results in the stabilization and translocation of cytosolic beta-catenin to the nucleus where it is a co-activator for LEF (lymphoid enhancer-binding factor)- and TCF (T cell factor) -dependent transcription. In the absence of WNT ligand, cytosolic beta-catenin is phosphorylated by a degradation complex consisting of glycogen synthase kinase 3 (GSK3), casein kinase 1 (CK1), Axin and Adenomatous polyposis coli (APC), and subsequently ubiquitinated and degraded by the 26S proteasome (reviewed in Saito-Diaz et al, 2013; Kimmelman and Xu, 2006).
In addition to the beta-catenin-dependent transcriptional response, WNT signaling can also activate distinct non-transcriptional pathways that regulate cell migration and polarity. These beta-catenin-independent 'non-canonical' pathways signal through Frizzled receptors independently of LRP5/6, or occur through the tyrosine kinase receptors ROR and RYK (reviewed in Veeman et al, 2003; James et al, 2009). Non-canonical WNT pathways are best studied in Drosophila where the planar cell polarity (PCP) pathway controls the orientation of wing hairs and eye facets, but are also involved in processes such as convergent extension, neural tube closure, inner ear development and hair orientation in vertebrates and mammals(reviewed in Seifert and Mlodzik, 2007; Simons and Mlodzik, 2008). In the PCP pathway, binding of WNT ligand to the FZD receptor leads to activation of small Rho GTPases and JNK, which regulate the cytoskeleton and coordinate cell migration and polarity (reviewed in Lai et al, 2009; Schlessinger et al, 2009). In some cases, a FZD-WNT interaction increases intracellular calcium concentration and activates CaMK II and PKC; this WNT calcium pathway promotes cell migration and inhibits the canonical beta-catenin dependent transcriptional pathway (reviewed in Kuhl et al, 2000; Kohn and Moon, 2005; Rao et al 2010). Binding of WNT to ROR or RYK receptors also regulates cell migration, apparently through activation of JNK or SRC kinases, respectively, however the details of these pathways remain to be worked out (reviewed in Minami et al, 2010).
Although the WNT signaling pathways were originally viewed as discrete, linear pathways controlled by defined subsets of 'canonical' or 'non-canonical' ligands and receptors, the emerging evidence is challenging this notion. Instead, the specificity and the downstream response appear to depend on the particular cellular context and vary with species, tissue and stage of development (reviewed in van Amerongen and Nusse, 2009; Rao et al, 2010).
References, PMID: 17230199, 19204114, 20576942, 17143292, 23256519, 18710302, 19619488, 19365405, 16099039, 12967557, 22952392, 19530173, 10858654

Part of: Signaling Pathways
Sub-pathways:
- Beta-catenin independent WNT signaling
- TCF dependent signaling in response to WNT
- Degradation of beta-catenin by the destruction complex
- WNT ligand biogenesis and trafficking

Genes (sub-pathways included) (289): ADRM1, AGO1, AGO2, AGO3, AGO4, AKT1, AKT2, AMER1, AP2A1, AP2A2, AP2B1, AP2M1, AP2S1, APC, ARRB2, ASH2L, AXIN1, AXIN2, BCL9, BCL9L, BTRC, CALM1, CAMK2A, CAV1, CBY1, CCDC88C, CDC73, CHD8, CLTA, CLTB, CLTC, CREBBP, CSNK1A1, CSNK1E, CSNK1G2, CSNK2A1, CSNK2A2, CSNK2B, CTBP1, CTBP2, CTNNB1, CTNNBIP1, CUL1, CUL3, CXXC4, DAAM1, DACT1, DKK1, DKK2, DKK4, DPY30, DVL1, DVL2, DVL3, EP300, FRAT1, FRAT2, FZD1, FZD2, FZD3, FZD4, FZD5, FZD6, FZD7, FZD8, GNAO1, GNAT2, GNB1, GNB2, GNB3, GNB4, GNB5, GNG10, GNG11, GNG12, GNG13, GNG2, GNG3, GNG4, GNG5, GNG7, GNG8, GNGT1, GNGT2, GSK3B, H2AB1, H2AC14, H2AC18, H2AC20, H2AC4, H2AC6, H2AC7, H2AJ, H2AX, H2AZ2, H2BC1, H2BC11, H2BC12, H2BC12L, H2BC13, H2BC14, H2BC15, H2BC17, H2BC21, H2BC26, H2BC3, H2BC4, H2BC5, H2BC9, H3-3A, H3-4, H3C1, H3C15, H4C1, HDAC1, HECW1, ITPR1, ITPR2, ITPR3, KAT5, KLHL12, KMT2B, KRAS, KREMEN1, KREMEN2, LEF1, LEO1, LGR4, LGR5, LGR6, LRP5, LRP6, MAP3K7, MEN1, MIR92B, MOV10, MYC, NFATC1, NLK, PARD6A, PDE6A, PDE6B, PDE6G, PFN1, PIP5K1B, PLCB1, PLCB2, PLCB3, PORCN, PPP2CA, PPP2CB, PPP2R1A, PPP2R1B, PPP2R5A, PPP2R5B, PPP2R5C, PPP2R5D, PPP2R5E, PPP3CA, PPP3CB, PPP3R1, PRICKLE1, PRKCA, PRKCB, PRKCG, PRKG1, PRKG2, PSMA1, PSMA2, PSMA3, PSMA4, PSMA5, PSMA6, PSMA7, PSMB1, PSMB2, PSMB3, PSMB4, PSMB5, PSMB6, PSMB7, PSMC1, PSMC2, PSMC3, PSMC4, PSMC5, PSMC6, PSMD1, PSMD11, PSMD12, PSMD13, PSMD14, PSMD2, PSMD3, PSMD6, PSMD7, PSMD8, PYGO1, PYGO2, RAC1, RAC2, RAC3, RBBP5, RBX1, RHOA, RNF146, RNF43, ROR1, ROR2, RPS27A, RSPO1, RSPO2, RSPO3, RSPO4, RUNX3, RUVBL1, RYK, SCRIB, SEM1, SFRP1, SFRP2, SKP1, SMARCA4, SMURF1, SMURF2, SNX3, SOST, SOX13, SOX17, SOX2, SOX3, SOX4, SOX6, SOX7, SOX9, SRY, TCF4, TCF7, TCF7L1, TCF7L2, TERT, TLE1, TLE2, TLE3, TLE4, TLE5, TMED5, TNKS, TNKS2, TNRC6A, TNRC6B, TNRC6C, TRRAP, UBA52, UBB, UBC, USP34, USP8, VANGL2, VPS26A, VPS29, VPS35, WDR5, WIF1, WLS, WNT1, WNT10A, WNT10B, WNT11, WNT16, WNT2, WNT2B, WNT3, WNT3A, WNT4, WNT5A, WNT5B, WNT6, WNT7A, WNT7B, WNT8A, WNT8B, WNT9A, WNT9B, XIAP, XPO1, YWHAZ, ZNRF3, ZRANB1